Organism: Bifidobacterium adolescentis (strain ATCC 15703 / DSM 20083 / NCTC 11814 / E194a)

Sub-pathway: UDP from UMP (UMPK route)
Step 1 of 1: Uridylate kinase, gene pyrH (BAD_0783), UniProt A1A1I1, EC 2.7.4.22
  UMP + ATP = UDP + ADP [RHEA:24400]
  Regulation: Inhibited by UTP.
  Location: Cytoplasm
  Evidence for the pathway: by sequence model

Pathway: CTP biosynthesis via de novo pathway (pyrimidine metabolism) in Bifidobacterium adolescentis (strain ATCC 15703 / DSM 20083 / NCTC 11814 / E194a).
